Pathway figure: Apoptotic signaling pathway induced by emodin in HepaRG cells
Paper: Emodin induces apoptosis in human hepatocellular carcinoma HepaRG cells via the mitochondrial caspase-dependent pathway. Xiaoxv Dong, et al. Oncol Rep. 2018 Oct;40(4):1985-1993. PMC6111625, F8
Candidate Homo sapiens genes, from OCR of the figure and alias matching: MMP1, MMP2, MMP3, MMP21, MMP19, MMP27, MMP25, BCL2, MMP13, MMP14, MMP15, MMP16, BAX, TNKS, PARP14, PARP2, MMP12, PARP11, PARP12, PARP8, TNKS2, PARP9, PARP10, MMP9, MMP23B, MMP7, MMP28, PARP6, PARP4, MMP20, MMP24, MMP17, PARP3, MMP10, MMP11, MMP8, PARP1, PARP15, PARP16, TIPARP

Caption: Schematic mechanism showing the apoptotic signaling pathway induced by emodin in HepaRG cells. ROS, reactive oxygen species; cytc, cytochrome c; MMP, mitochondrial membrane potential.
